# L-allo-isoleucyl-[peptidyl-carrier protein]:[peptidyl-carrier protein] L-allo-isoleucyltransferase
KEGG reaction R11103

Equation:
L-allo-Isoleucyl-[peptidyl-carrier protein] + Peptidyl-carrier protein <=> Peptidyl-carrier protein + L-allo-Isoleucyl-[peptidyl-carrier protein]

Compounds:
- Peptidyl-carrier protein (C21097, HSR)
- L-allo-Isoleucyl-[peptidyl-carrier protein] (C21098, C6H12NOSR)

Substrate-product pairs:
- Peptidyl-carrier protein / L-allo-Isoleucyl-[peptidyl-carrier protein] (RC00039)

Enzymes:
- L-allo-isoleucyltransferase (EC 2.3.2.28)

Orthologs:
- coronamic acid synthetase CmaE, aminoacyltransferase (cmaE, K15647)

Comment:
- transferring L-allo-isoleucyl group from CmaA to CmaD
